Cool Temperature Enhances Growth, Ferulic Acid and Flavonoid Biosynthesis While Inhibiting Polysaccharide Biosynthesis in Angelica sinensis
Cool Temperature Enhances Growth, Ferulic Acid and Flavonoid Biosynthesis While Inhibiting Polysaccharide Biosynthesis in Angelica sinensis. Han Dong, et al. Molecules. 2022 Jan;27(1):320. PMC8746531, F1

Schematic representation of biosynthetic pathways leading from shikimic acid pathway to phenylpropanoid pathway. Solid arrow indicates known steps, whereas multiple arrows indicate multiple reaction steps. Enzyme abbreviations are as follows: EMB3004, Bifunctional 3-dehydroquinate dehydratase/shikimate dehydrogenase, chloroplastic; CM, chorismate mutase; PAL, phenylalanine ammonia lyase; C4H, cinnamate 4-hydroxylase; 4CL, 4-coumarate-CoA ligase; HCT, hydroxycinnamoyl shikimate transferase; C3H, p-coumarate 3-hydroxylase; CCOAMT, caffeoyl-CoA 3-O-methyltransferase; CCR, cinnamoyl CoA oxidoreductases; COMT, caffeic acid 3-O-methyltransferase; CHS, chalcone synthase; CHI, chalcone isomerase. ① Showing the ferulic acid biosynthesis via CCOAMT sub-pathway; ② Showing the ferulic acid biosynthesis via COMT sub-pathway; ③ Showing the flavonoid biosynthetic sub-pathway.
